Relations of Homo sapiens 2-acyl-1-alkyl-sn-glycero-3-phosphocholine in Recon X, through Pathway Commons
These relations were computed from reaction records, so a cited paper may support only one of the underlying steps.

2-acyl-1-alkyl-sn-glycero-3-phosphocholine is produced from 1-alkyl-2-acyl-sn-glycerol; CDP-choline.
2-acyl-1-alkyl-sn-glycero-3-phosphocholine is used to produce 1-alkyl-sn-glycero-3-phosphocholine.